Class: transporter

Members:
Sodium/glucose cotransporter 1: SLC5A1 (solute carrier family 5 member 1)
Sodium/glucose cotransporter 2: SLC5A2 (solute carrier family 5 member 2)
Low affinity sodium-glucose cotransporter: SLC5A4 (solute carrier family 5 member 4)
Sodium/glucose cotransporter 4: SLC5A9 (solute carrier family 5 member 9)
Sodium/glucose cotransporter 5: SLC5A10 (solute carrier family 5 member 10)

Target family: Hexose transporter family